Organism: Rickettsia typhi (strain ATCC VR-144 / Wilmington)

Sub-pathway: UDP-alpha-D-glucuronate from UDP-alpha-D-glucose
Step 1 of 1: UDP-glucose 6-dehydrogenase, gene udg (RT0766), UniProt Q68VX0, EC 1.1.1.22
  UDP-alpha-D-glucose + 2 NAD(+) + H2O = UDP-alpha-D-glucuronate + 2 NADH + 3 H(+) [RHEA:23596]

Pathway: UDP-alpha-D-glucuronate biosynthesis (nucleotide-sugar biosynthesis) in Rickettsia typhi (strain ATCC VR-144 / Wilmington).
